Type: microRNA
Organism: Homo sapiens

Targets:
1. [this microRNA] represses the expression of CXCL12 by post transcriptional regulation. PMID 26349988
2. [this microRNA] represses the expression of SPHK1 by post transcriptional regulation. PMID 26071354

Regulator: hsa-miR-101-5p
Identifier: URS000017D10B_9606